pre-rRNA-processing protein SRD1
KEGG ortholog K14858
Symbol: SRD1

Genes in model organisms:
* Saccharomyces cerevisiae (budding yeast): SRD1
